MNXR113982: reaction in the MetaNetX namespace

Reaction: brevianamide F + 2 diphosphate + 2 H(+) + 2 AMP = L-proline + 2 ATP + L-tryptophan
Mass and charge balanced.

The same reaction in each source database:
- KEGG R10661: L-Tryptophan + L-Proline + 2 ATP <=> Brevianamide F + 2 AMP + 2 Diphosphate
- Rhea 35935: L-proline + L-tryptophan + 2 ATP = brevianamide F + 2 AMP + 2 diphosphate + 2 H(+)
